SynGO synapse annotation of Vcp
GO-CAM causal activity model. Organism: Mus musculus.
Rationale: VCP/TERA_MOUSE was identified in the proteome of the immuno-purified presynaptic active zone from mouse brain.. Experimental description: "C57BL/6N mice of both sexes and 12-13 weeks of age were obtained from Charles River (Sulzfeld, Germany) or from in-house breeding." p. 115

Annotated activities:
1. activity of Vcp [PMID 24534009]
   occurs in: synapse (part of brain) [PMID 24534009]

Gene products: Vcp